Reaction: diphosphate (MNXM11) + AMP (MNXM728294) + Acyl-[acyl-carrier protein] (MNXM729096) = Acid (MNXM162495) + ATP (MNXM3) + ACP (MNXM740696)
Not balanced or not checked.
Compounds:
- diphosphate (MNXM11; chebi:33019), HO7P2, charge -3, SMILES [H]OP(=O)([O-])OP(=O)([O-])[O-]
- AMP (MNXM728294; chebi:456215), C10H12N5O7P, charge -2, SMILES NC1=NC=NC2=C1N=CN2[C@@H]1O[C@H](COP(=O)([O-])[O-])[C@@H](O)[C@H]1O
- Acyl-[acyl-carrier protein] (MNXM729096; seedM:cpd11628)
- Acid (MNXM162495; keggC:C00174)
- ATP (MNXM3; chebi:30616), C10H12N5O13P3, charge -4, SMILES NC1=NC=NC2=C1N=CN2[C@@H]1O[C@H](COP(=O)([O-])OP(=O)([O-])OP(=O)([O-])[O-])[C@@H](O)[C@H]1O
- ACP (MNXM740696; seedM:cpd11493)

The same reaction in each source database:
- ModelSEED: ATP + ACP + Acid = PPi + AMP + Acyl-[acyl-carrier protein]

Names: long-chain-fatty-acid:[acyl-carrier-protein] ligase (AMP-forming); R07325; long-chain-fatty-acid--[acyl-carrier-protein] ligase
EC numbers: 6.2.1.20 (long-chain-fatty-acid--[acyl-carrier-protein] ligase)
Source identifiers: ModelSEED rxn07235
MetaNetX MNXR149869
